EC 2.6.1.97: archaeosine synthase

Reaction catalysed:
- 7-cyano-7-carbaguanosine(15) in tRNA + L-glutamine + H2O = archaeosine(15) in tRNA + L-glutamate
Comments:
- In Crenarchaeota the reaction is catalyzed either by a homolog of EC 6.3.4.20 that includes a glutaminase domain (cf. EC 3.5.1.2), or by a homolog of EC 1.7.1.13.
- In some Methanobacteriota (previously Euryarchaeota) the reaction is catalyzed by two different enzymes - preQ0 lysyltransferase and 7-N-[(5S)-5-amino-5-carboxypentyl]-archaeosine-[tRNA] lyase. However, it is possible that in some Methanobacteriota the reaction is catalyzed by a single enzyme.
Class: Transferases (EC 2.-.-.-) > Transferring nitrogenous groups (EC 2.6.-.-) > Transaminases (EC 2.6.1.-)
Rhea reactions: 7-cyano-7-carbaguanosine(15) in tRNA + L-glutamine + H2O = archaeosine(15) in tRNA + L-glutamate (RHEA:54084)
Pathways recorded on its proteins:
- tRNA modification; archaeosine-tRNA biosynthesis (2)

Swiss-Prot proteins (2 in 2 organisms):
- Haloferax volcanii (strain ATCC 29605 / DSM 3757 / JCM 8879 / NBRC 14742 / NCIMB 2012 / VKM B-1768 / DS2) (Halobacterium volcanii): arcS (D4GTN6)
- Methanocaldococcus jannaschii (strain ATCC 43067 / DSM 2661 / JAL-1 / JCM 10045 / NBRC 100440) (Methanococcus jannaschii): arcS (Q58428)
